MNXR202996: reaction in the MetaNetX namespace

Reaction: CO2 + decarboxylated hydrolyzed zearalenone = hydrolyzed zearalenone + H(+)
Mass and charge balanced.

The same reaction in each source database:
- Rhea 79259: hydrolyzed zearalenone + H(+) = decarboxylated hydrolyzed zearalenone + CO2
